MNXR162963: Thiamine Triphosphate Transport in via Anion Antiport

Reaction: thiamine triphosphate [side 1] + 3 H2O [side 2] = thiamine triphosphate [side 2] + 3 H2O [side 1]
Mass and charge balanced. Transport between compartments.

The same reaction in each source database:
- BiGG THMTPt_1 (Thiamine Triphosphate Transport in via Anion Antiport): 3 H2O H2O [cytosol] + Thiamin triphosphate C12H16N4O10P3S [extracellular] = 3 H2O H2O [extracellular] + Thiamin triphosphate C12H16N4O10P3S [cytosol]
- VMH THMTPt: 3 Water [extracellular] + thiamine(1+) triphosphate(4-) [cytosol] => 3 Water [cytosol] + thiamine(1+) triphosphate(4-) [extracellular]
